The yeast ceramide synthesis pathway
Ceramide signals for initiation of yeast mating-specific cell cycle arrest. Michelle L. Villasmil, et al. Cell Cycle. 2016;15(3):441-454. PMC4943704, F1

The yeast ceramide synthesis pathway. A simplified model of sphingolipid synthesis is depicted. The genes involved in various synthesis steps are indicated. The model focuses on ceramide biosynthesis. We apologize to those whose genes products we omitted.

Candidate Homo sapiens genes, from OCR of the figure and alias matching: SPTLC2, ABCC8, SMPD2, SPTLC1, ORM2, PPFIA1, ORM1, CERS1
